Organism: Saccharomyces cerevisiae S288C
EC: 5.3.1.23

## Function
Catalyzes the interconversion of methylthioribose-1-phosphate (MTR-1-P) into methylthioribulose-1-phosphate (MTRu-1-P).

## Reactions catalysed
5-Methylthioribose 1-phosphate => 5-Methylthioribulose 1-phosphate

Enzyme or complex: MethylthioRibose-1-phosphate Isomerase (MRI1, UniProt Q06489)